Clathrin-CAP-1A-Na(v)1.8 channel complex
Rattus norvegicus, CORUM

The interaction of CAP-1A with Nav1.8 C-terminus recruits clathrin to the protein complex.

Functions: intracellular protein transport; protein targeting; protein transport; endocytosis
Cell line: dorsal root ganglia (DRG)
Purification: pull down
Reference: PMID 15797711

Subunits (3):
- Cltc (clathrin heavy chain): Clathrin heavy chain 1
- Sclt1 (sodium channel and clathrin linker 1): Sodium channel and clathrin linker 1
- Scn10a (sodium voltage-gated channel alpha subunit 10): Sodium channel protein type 10 subunit alpha
